Organism: Xylella fastidiosa (strain Temecula1 / ATCC 700964)

Sub-pathway: L-serine from 3-phospho-D-glycerate
Step 2 of 3: Phosphoserine aminotransferase, gene serC (PD_1358), UniProt Q87BU0, EC 2.6.1.52
  O-phospho-L-serine + 2-oxoglutarate = 3-phosphooxypyruvate + L-glutamate [RHEA:14329]
  4-(phosphooxy)-L-threonine + 2-oxoglutarate = (R)-3-hydroxy-2-oxo-4-phosphooxybutanoate + L-glutamate [RHEA:16573]
  Cofactors: pyridoxal 5'-phosphate
  Location: Cytoplasm
  Evidence for the pathway: by sequence model

Pathway: L-serine biosynthesis (amino-acid biosynthesis) in Xylella fastidiosa (strain Temecula1 / ATCC 700964).
